Relations of Homo sapiens FAM20C in PhosphoSitePlus, through Pathway Commons

FAM20C changes the state of AHSG [PMID 11439093, 19562805, 22582013, 22673903, 23312004, 23911959 and 8 more]; FGF23 [PMID 22582013, 24706917, 25195776, 25789606, 26091039]; HRC [PMID 22582013, 24275569, 25789606, 26091039, 28784772, 30840693]; P4HB [PMID 22582013, 25789606, 26091039, 27251275, 32149426]; PCSK9 [PMID 18498363, 22582013, 23312004, 24275569, 24808179, 25789606 and 2 more].
FAM20C controls phosphorylation of AHSG [PMID 11439093, 19562805, 22673903, 23312004, 23911959, 24275569 and 5 more]; ERO1A [PMID 23911959, 25159151, 25814448, 29858230]; FGF23 [PMID 24706917, 25195776]; HRC [PMID 24275569, 28784772, 30840693]; P4HB [PMID 27251275, 32149426]; PCSK7 [PMID 31945259]; PCSK9 [PMID 18498363, 23312004, 24275569, 24808179, 31553664]; VWF [PMID 30864273].